Reaction catalysed:
- alpha-D-galactosamine 1-phosphate + acetyl-CoA = N-acetyl-alpha-D-galactosamine 1-phosphate + CoA + H(+)
Rhea reactions: alpha-D-galactosamine 1-phosphate + acetyl-CoA = N-acetyl-alpha-D-galactosamine 1-phosphate + CoA + H(+) (RHEA:17169)
Cofactors recorded on its proteins: Co(2+) (1), Mn(2+) (1)
Pathways recorded on its proteins:
- Nucleotide-sugar biosynthesis; UDP-N-acetyl-alpha-D-glucosamine biosynthesis; N-acetyl-alpha-D-glucosamine 1-phosphate from alpha-D-glucosamine 6-phosphate (route II) (1)
- Nucleotide-sugar biosynthesis; UDP-N-acetyl-alpha-D-glucosamine biosynthesis; UDP-N-acetyl-alpha-D-glucosamine from N-acetyl-alpha-D-glucosamine 1-phosphate (1)

Swiss-Prot proteins (1 in 1 organisms):
- Sulfurisphaera tokodaii (strain DSM 16993 / JCM 10545 / NBRC 100140 / 7) (Sulfolobus tokodaii): STK_04520 (Q975F9)

This is EC 2.3.1.276, galactosamine-1-phosphate N-acetyltransferase.
Class: Transferases (EC 2.-.-.-) > Acyltransferases (EC 2.3.-.-) > Transferring groups other than amino-acyl groups (EC 2.3.1.-)
Comments:
- The enzyme, characterized from the archaeon Sulfolobus tokodaii, is also active toward alpha-D-glucosamine 1-phosphate (cf. EC 2.3.1.157).
- In addition, that enzyme contains a second domain that catalyzes the activities of EC 2.7.7.23, EC 2.7.7.24, and EC 2.7.7.83.
